One subsystem of Yilmaz2016 - Genome scale metabolic model - Caenorhabditis elegans (iCEL1273) (BioModels MODEL1604210000), a genome-scale metabolic model of Caenorhabditis elegans: 10 reactions and 3 genes.

1. N4-(beta-N-Acetyl-D-glucosaminyl)-L-asparagine amidohydrolase
   N4-(Acetyl-beta-D-glucosaminyl)asparagine + H2O <-> N-Acetyl-beta-D-glucosaminylamine + L-Aspartate + H+  (cytosol)
   Genes: R04B3.2

2. artificial transformation of peptide to peptidyl-aspartate
   Random peptide (special aminoacid carrier) + L-Aspartate -> Peptide L-aspartate + H2O  (cytosol)

3. Peptide-L-aspartate,2-oxoglutarate:oxygen oxidoreductase (3-hydroxylating)
   O2 + 2-Oxoglutarate + Peptide L-aspartate -> CO2 + Succinate + Peptide 3-hydroxy-L-aspartate  (cytosol)
   Genes: K09A9.6

4. 3-hydroxy-L-aspartate demand
   Peptide 3-hydroxy-L-aspartate + H2O -> Random peptide (special aminoacid carrier) + L-Aspartate  (cytosol)

5. artificial transformation of peptide to peptidyl-asparagine
   Random peptide (special aminoacid carrier) + L-Asparagine -> Peptide L-asparagine + H2O  (cytosol)

6. protein N-acetylglucosaminyltransferase
   UDP-N-acetyl-D-glucosamine + Peptide L-asparagine <-> UDP + Peptide-N4-(N-acetyl-beta-glucosaminyl)asparagine + H+  (cytosol)
   Genes: unknown gene

7. N-linked-glycopeptide-(N-acetyl-beta-D-glucosaminyl)-L-asparagine amidohydrolase
   Peptide-N4-(N-acetyl-beta-glucosaminyl)asparagine + H2O <-> N-Acetyl-beta-D-glucosaminylamine + Peptide L-aspartate + H+  (cytosol)
   Genes: png-1

8. Peptide-L-aspartate,2-oxoglutarate:oxygen oxidoreductase (3-hydroxylating)
   O2 + 2-Oxoglutarate + Peptide L-asparagine -> CO2 + Succinate + Peptide 3-hydroxy-L-asparagine  (cytosol)
   Genes: K09A9.6

9. 3-hydroxy-L-arginine demand
   Peptide 3-hydroxy-L-asparagine + H2O -> Random peptide (special aminoacid carrier) + L-Asparagine  (cytosol)

10. beta-aspartyl-N-acetylglucosaminidase
   N4-(Acetyl-beta-D-glucosaminyl)asparagine + H2O <-> N-Acetyl-D-glucosamine + L-Asparagine  (cytosol)
   Genes: unknown gene

Genes: K09A9.6, R04B3.2, png-1

Subsystem: Protein modification by hydroxylation